Mir1899 (MGI:MGI:3811414)
GO-CAM causal activity model. Organism: Mus musculus.

Annotated activities:
- Mir1899 acts causally upstream of or within response to bacterium [PMID 24205035]